MIBiG BGC0001195: nocardiopsin A, nocardiopsin B, nocardiopsin C, nocardiopsin D

Organism: Nocardiopsis sp. CMB-M0232 (NCBI taxon 1231934)
Biosynthetic class: NRPS, Type I; PKS
Locus: KP339942.1, positions 3538-80239
Annotation: completeness unknown, quality questionable.

Compounds
- nocardiopsin A: C33H51NO7, 573.3666 Da; SMILES CCC(=O)CC(C1(CC(C2CCC(O2)CC/C=C(\C(=O)C(CC/C=C/C(=O)N3CCCC[C@H]3C(=O)O1)C)/C)C)C)O; database ids pubchem:46192011
- nocardiopsin B: C33H53NO7, 575.3822 Da; SMILES CCC(CC(C1(CC(C2CCC(O2)CC/C=C(\C(=O)C(CC/C=C/C(=O)N3CCCC[C@H]3C(=O)O1)C)/C)C)C)O)O; database ids pubchem:46192154
- nocardiopsin C: C32H49NO7, 559.3509 Da; SMILES CCC(=O)CC(C1(CC(C2CCC(O2)CC/C=C(\C(=O)C(CC/C=C\C(=O)N3CCC[C@H]3C(=O)O1)C)/C)C)C)O; database ids pubchem:102314626
- nocardiopsin D: C32H51NO7, 561.3666 Da; SMILES CCC(CC(C1(CC(C2CCC(O2)CC/C=C(\C(=O)C(CC/C=C\C(=O)N3CCC[C@H]3C(=O)O1)C)/C)C)C)O)O; database ids pubchem:102314627

Genes, in cluster order
- AJW65397.1 (238 aa, - strand): AraC regulator. predicted role: regulatory
- AJW65398.1 (198 aa, + strand): transcription regulator. predicted role: regulatory
- AJW65399.1 (249 aa, + strand): oxidoreductase. predicted role: biosynthetic, additional; domain order PKS_KR
- AJW65400.1 (414 aa, - strand): cytochrome P450 monooxygenase. predicted role: biosynthetic, additional; domains p450
- AJW65401.1 (213 aa, - strand): transport protein. predicted role: transport
- AJW65402.1 (150 aa, - strand): transport protein. predicted role: transport
- AJW65403.1 (873 aa, + strand): ATPase. predicted role: other
- AJW65404.1 (359 aa, - strand): cytochrome P450 epoxidase. predicted role: biosynthetic, additional; domains p450
- AJW65405.1 (345 aa, + strand): lysine cyclodeaminase. predicted role: biosynthetic, additional
- AJW65406.1 (1544 aa, + strand): nonribosomal peptide synthetase. predicted role: biosynthetic; domain order Condensation_LCL - AMP-binding - PCP - Condensation_LCL
- AJW65407.1 (6409 aa, + strand): type I modular polyketide synthase. predicted role: biosynthetic; domain order PKS_KS(Modular-KS) - PKS_AT - ACP - PKS_KS(Modular-KS) - PKS_AT - PKS_KR - ACP - PKS_KS(Modular-KS) - PKS_AT - PKS_DH - PKS_KR - PKS_PP - PKS_KS(Modular-KS) - PKS_AT - PKS_DH - PKS_ER - PKS_KR - ACP - PKS_Docking_Cterm
- AJW65408.1 (5166 aa, + strand): type I modular polyketide synthase. predicted role: biosynthetic; domain order PKS_KS(Modular-KS) - PKS_AT - PKS_KR - ACP - PKS_KS(Modular-KS) - PKS_AT - PKS_KR - ACP - PKS_KS(Modular-KS) - PKS_AT - PKS_DH - PKS_ER - PKS_KR - ACP
- AJW65409.1 (4937 aa, + strand): type I modular polyketide synthase. predicted role: biosynthetic; domain order PKS_Docking_Nterm - PKS_KS(Modular-KS) - PKS_AT - PKS_DH - PKS_KR - ACP - PKS_KS(Modular-KS) - PKS_AT - PKS_PP - PKS_KS(Modular-KS) - PKS_AT - PKS_DH - PKS_ER - PKS_KR - PKS_PP - PKS_Docking_Cterm
- AJW65410.1 (1801 aa, + strand): type I modular polyketide synthase. predicted role: biosynthetic; domain order PKS_Docking_Nterm - PKS_KS(Modular-KS) - PKS_AT - PKS_DH - PKS_KR - PKS_PP
- AJW65411.1 (145 aa, - strand): epoxide hydrolase
- AJW65412.1 (230 aa, + strand): LuxR transcription regulator
- AJW65413.1 (307 aa, - strand): 2Fe-2S-binding protein
- AJW65414.1 (431 aa, + strand): glycosyltransferase. predicted role: biosynthetic, additional; domains Glycos_transf_1
- AJW65415.1 (133 aa, + strand): XRE family transcription regulator

References: PMID 25755076